EC 1.14.13.8, flavin-containing monooxygenase (SABIO-RK enzyme)
Other names: N,N-dimethylaniline,NADPH:oxygen oxidoreductase (N-oxide-forming); dimethylaniline oxidase; dimethylaniline N-oxidase; FAD-containing monooxygenase; N,N-dimethylaniline monooxygenase; DMA oxidase; flavin mixed function oxidase; Ziegler's enzyme; mixed-function amine oxidase; FMO; FMO-I; FMO-II; FMO1; FMO2; FMO3; FMO4; FMO5; flavin monooxygenase; methylphenyltetrahydropyridine N-monooxygenase; 1-methyl-4-phenyl-1,2,3,6-tetrahydropyridine:oxygen N-oxidoreductase; dimethylaniline monooxygenase (N-oxide-forming)
Class: Oxidoreductases > Acting on paired donors with incorporation of molecular oxygen > With NADH or NADPH as one donor, and incorporation of one atom of oxygen

Reactions measured:
- H+ + NADPH + O2 + N,N-Dimethylaniline <-> H2O + NADP+ + N,N-Dimethylaniline N-oxide
- H+ + NADPH + O2 + L-Selenomethionine <-> H2O + NADP+ + L-Selenomethionine selenoxide
- H+ + L-Methionine + NADPH + O2 <-> H2O + NADP+ + L-Methionine S-oxide
- H+ + NADPH + O2 + S-Benzyl-L-cysteine <-> H2O + NADP+ + S-Benzyl-L-cysteine S-oxide
- H+ + NADPH + O2 + Methimazole <-> H2O + NADP+ + Methimazole S-oxide
- H+ + NADPH + O2 + Trimethylamine <-> H2O + NADP+ + Trimethylamine N-oxide
- H+ + NADPH + O2 + Benzydamine <-> H2O + NADP+ + Benzydamine N-oxide
- NADPH + O2 + Methyl 4-tolyl sulfide <-> H2O + NADP+ + Methyl 4-tolyl sulfoxide
- H+ + NADPH + O2 + Ethylenethiourea <-> H2O + NADP+ + Ethylenethiourea S-oxide
- H+ + NADPH + O2 + Sulindac <-> H2O + NADP+ + Sulindac S-oxide